Reaction: Caspase-3 cleaved <-> pool (SABIO-RK)

Homo sapiens: enzyme, CASP3 (P42574). Source: Mathematical modeling identifies inhibitors of apoptosis as mediators of positive feedback and bistability (PMID 16978046).
  - Caspase-3 cleaved => pool